Text mining of the figure suggests these Homo sapiens genes: ATF6, ELF2, ATF4, XBP1

Caption: UPR: A signaling pathway in response to ER stress, illustrating the three primary signaling branches of the UPR activated by ER stress sensors: ATF6, PERK, and IRE1α (A) Activated GRP-78 causes the release of three ER stress sensors: ATF-6, PERK, and IRE-1α, (B) ATF6 gets fragmented as the result of GRP-78 activation generating ATF6f which gets translocated to the nucleus to activate ERAD pathway, (C) phosphorylated PERK causes phosphorylation of eIF-2α, which inhibits overall translation but activates ATF4 inducing apoptosis, (D) Phosphorylation of IRE1α generates the spliced product of XBP1 i.e. XBP1s, affecting autophagy, metastasis and lipid biosynthesis. (Created with Biorender. com)
Paper: Deciphering the nexus between long non-coding RNAs and endoplasmic reticulum stress in hepatocellular carcinoma: biomarker discovery and therapeutic horizons. Himanshi Goyal, et al. Cell Death Discov. 2024;10(NA). PMC11502918, F1
Pathway figure: Various stress at ER levels causes the induction of UPR pathway
